MNXR192823: reaction in the MetaNetX namespace

Reaction: diphosphate (MNXM11) + (S)-beta-tyrosyl-[SgcC2] (MNXM147654) + AMP (MNXM728294) = a holo SgcC2 (S)-beta-tyrosyl-carrier protein (MNXM148936) + ATP (MNXM3) + (3S)-3-Azaniumyl-3-(4-hydroxyphenyl)propanoate (MNXM4326)
Mass and charge balanced.
Compounds:
- diphosphate (MNXM11; chebi:33019), HO7P2, charge -3, SMILES [H]OP(=O)([O-])OP(=O)([O-])[O-]
- (S)-beta-tyrosyl-[SgcC2] (MNXM147654; metacycM:SgcC2-beta-tyrosine), C23H35N4O10PS*2, charge 0, SMILES [*]N[C@@H](COP(=O)([O-])OCC(C)(C)[C@@H](O)C(=O)NCCC(=O)NCCSC(=O)C[C@H]([NH3+])C1=CC=C(O)C=C1)C([*])=O
- AMP (MNXM728294; chebi:456215), C10H12N5O7P, charge -2, SMILES NC1=NC=NC2=C1N=CN2[C@@H]1O[C@H](COP(=O)([O-])[O-])[C@@H](O)[C@H]1O
- a holo SgcC2 (S)-beta-tyrosyl-carrier protein (MNXM148936; metacycM:SgcC2-Proteins), C14H25N3O8PS*2, charge -1, SMILES [*]N[C@@H](COP(=O)([O-])OCC(C)(C)[C@@H](O)C(=O)NCCC(=O)NCCS)C([*])=O
- ATP (MNXM3; chebi:30616), C10H12N5O13P3, charge -4, SMILES NC1=NC=NC2=C1N=CN2[C@@H]1O[C@H](COP(=O)([O-])OP(=O)([O-])OP(=O)([O-])[O-])[C@@H](O)[C@H]1O
- (3S)-3-Azaniumyl-3-(4-hydroxyphenyl)propanoate (MNXM4326; chebi:181384), C9H11NO3, charge 0, SMILES [NH3+][C@@H](CC(=O)[O-])C1=CC=C(O)C=C1
EC numbers: 6.2.1

The same reaction in each source database:
- MetaCyc RXN-15396: (S)-beta-tyrosine + ATP + a holo SgcC2 (S)-beta-tyrosyl-carrier protein => (S)-beta-tyrosyl-[SgcC2] + AMP + diphosphate
